MNXR107229: spermidine:putrescine 4-aminobutyltransferase (propane-1,3-diamine-forming)

Reaction: putrescine + spermidine = sym-homospermidine + propane-1,3-diamine
Mass and charge balanced.
Compounds:
- putrescine (MNXM118; chebi:326268), C4H14N2, charge 2, SMILES [NH3+]CCCC[NH3+]
- spermidine (MNXM124; chebi:57834), C7H22N3, charge 3, SMILES [NH3+]CCCC[NH2+]CCC[NH3+]
- sym-homospermidine (MNXM1778; chebi:57811), C8H24N3, charge 3, SMILES [NH3+]CCCC[NH2+]CCCC[NH3+]
- propane-1,3-diamine (MNXM350; chebi:57484), C3H12N2, charge 2, SMILES [NH3+]CCC[NH3+]
EC numbers: 2.5.1.44 (homospermidine synthase); 2.5.1.45 (homospermidine synthase (spermidine-specific)); 2.5.1.46 (deoxyhypusine synthase)

The same reaction in each source database:
- KEGG R01919 (spermidine:putrescine 4-aminobutyltransferase (propane-1,3-diamine-forming)): Putrescine + Spermidine <=> sym-Homospermidine + 1,3-Diaminopropane
- MetaCyc 2.5.1.45-RXN: spermidine + putrescine => sym-homospermidine + propane-1,3-diamine
- Rhea 11236: putrescine + spermidine = sym-homospermidine + propane-1,3-diamine
- SABIO-RK 1973: Putrescine + Spermidine = 1,3-Diaminopropane + Homospermidine
- ModelSEED rxn01405 (Spermidine:putrescine 4-aminobutyltransferase (propane-1,3-diamine-forming); (propane-1,3-diamine-forming); R01919; Spermidine:putrescine 4-aminobutyltransferase; homospermidine synthase (spermidine-specific); spermidine:putrescine 4-aminobutyltransferase (propane-1,3-diamine-forming)): Putrescine + Spermidine = 1,3-Propanediamine + Homospermidine
